Pathway figure: A Bayesian gene network reveals insight into the JAK-STAT pathway in systemic lupus erythematosus
Paper: A Bayesian gene network reveals insight into the JAK-STAT pathway in systemic lupus erythematosus. Yupeng Li, et al. PLoS One. 2019;14(12):e0225651. PMC6886858, F6
Automatic matches of the figure's words to Homo sapiens gene names (unchecked): GALM, PDIA4, RBM43, IRF7, JAK2, STAT1, DHRS9, IRF1, HCG26, SLFN12, STAT2, RUMY3

Caption: The node represents gene and the edge is the regulatory relationship between two genes. The color of a node represents one of the WGCNA modules, Yellow, Green or Tan, and the color darkness of the edge corresponds to the edge weight, i.e. the edge frequency in the 100 runs. The top 12 hub genes are highlighted.
